Increase, Bone Remodeling
Key event 2090, AOP-Wiki

Level of organisation: Tissue
Component: process bone mineralization (GO:0030282), action decreased
Component: process positive regulation of bone resorption (GO:0045780), action occurrence
Component: process abnormal bone remodeling (MP:0002998), action occurrence
Upstream events: Deposition of Energy; Altered Bone Cell Homeostasis
Downstream events: Occurrence, Bone Loss
Taxa (evidence): human (moderate), rat (moderate), mouse (moderate)
Life stages: All life stages (low)
Sex: Unspecific (moderate)

Part of:
- Deposition of energy leading to occurrence of bone loss (AOP 482, as key event)

How it works:
Bone remodeling is a lifelong process where mature bone tissue is removed by bone resorbing osteoclasts and new bone is formed by bone forming osteoblasts. Each local remodeling event involves a team called the basic multicellular unit (BMU) (Slyfield et al., 2012). Each BMU consists of several morphologically and functionally different cell types, mainly osteoblasts and osteoclasts, that act in coordination on the bone remodeling compartment to replace old bone by new bone.
Physiological bone remodeling, responsible for repairing damaged bone and for mineral homeostasis, is a highly coordinated process that requires balance between bone resorption and bone formation (Raggatt and Partridge, 2010). This tight regulation is necessary to maintain skeletal size, shape, and structural integrity (Raggatt and Partridge, 2010). Mechanical strain or stimulation of bone cells by hormones activates bone remodeling and causes the recruitment of osteoclast precursors, like hematopoietic stem cells (HSCs), to the remodeling site to initiate resorption (Raggatt and Partridge, 2010). Osteocytes, mechanosensory cells that regulate bone homeostasis, basally produce transforming growth factor beta (TGF-β) which inhibits osteoclastogenesis. TGF-β levels are lowered following damage to the bone matrix through osteocyte apoptosis, removing this inhibitory signal (Raggatt and Partridge, 2010). Osteoblasts recruit osteoclast precursors to the remodeling site through the production of monocyte chemoattractant protein-1 (MCP-1). Osteoblasts can then induce osteoclastogenesis through the increased expression of colony stimulating factor 1 (CSF-1) and the receptor activator of nuclear factor kappa B ligand (RANK-L), as well as the decreased expression of osteoprotegerin (OPG), the inhibitor of RANK-L (Donaubauer et al., 2020; Raggatt and Partridge, 2010). Mature osteoclasts produce resorption pits also called resorption bays or Howship’s lacunae (Slyfield et al., 2012). Matrix metalloproteinases (MMPs) secreted by osteoblasts degrade the osteoid lining the bone surface, exposing the bone for osteoclast attachment. A resorption cavity is formed as mature osteoclasts degrade the matrix (Raggatt and Partridge, 2010; Slyfield et al., 2012). The acidic environment produced by osteoclasts dissolves the mineralized matrix, while enzymes like Cathepsin K (CTSK) degrade the organic matrix. Reversal cells then remove the undigested demineralized collagen matrix to prepare for bone formation by osteoblasts. TGF-β acts as the signal for the recruitment of osteoblast progenitor mesenchymal stem cells (MSCs). Osteocytes also basally secrete sclerostin, which inhibits the Wnt pathway for osteoblastogenesis. Mechanical strain and parathyroid hormone (PTH) signaling contribute to suppression of sclerostin and subsequent osteoblastogenesis (Raggatt and Partridge, 2010). Mature osteoblasts create the osteoid (unmineralized) matrix with collagen and subsequently mineralize new bone tissue with hydroxyapatite, involving various enzymes including alkaline phosphatase (ALP) (Donaubauer et al., 2020; Raggatt and Partridge, 2010).
Disruption to this process results in an imbalance in the equilibrium of bone resorption and formation. For example, increased resorption by stimulation of osteoclast activity can lead to excessive bone resorption and subsequent weakening of bone structure. The impairment of osteoblast function and survival osteoclasts and increased mineralization by osteoblasts will increase the rate of bone resorption and decrease can decrease the rate of bone formation.stimulation of osteoclast activity can lead to excessive bone resorption and subsequent weakening of bone structure. The impairment of osteoblast function and survival can decrease the rate of bone formation. These are measurable events.

How it is measured or detected:
Bone remodeling can be measured by the detection of biochemical markers of bone formation and bone resorption in blood serum, dynamic bone histomorphometry in bone biopsies, or via X-ray imaging techniques in vivo. Listed below are common methods for detecting the KE; however, there may be other comparable methods that are not listed.
Method of Measurement | References | Description | OECD Approved Assay
X-ray and imaging options: Single-energy x-ray absorptiometry (S[E]XA) Dual-energy x-ray absorptiometry (D[E]XA) Single-photon absorptiometry (SPA) Dual-photon absorptiometry (DPA) Quantitative computed tomography (QCT) | Carter, Bouxsein and, Marcus, 1992 Cummings et al., 2002 | Recurrent imaging of the same bone region in a specific time interval and subsequent overlay of these images, allows for the identification of bone remodeling units and state of bone remodeling. | No
Measurements of bone minerals in bodily fluids: Calcium stable isotope tracers Spectrophotometry Ion-sensitive electrode techniques for ionized calcium | Smith et al., 2005 | Measurement of inorganic skeletal matrix markers such as calcium, phosphorus which, above all, reflect calcium-phosphorus homeostasis and are indicators for the status of bone mineralization. | No
Dynamic bone histomorphometry (2D and 3D kinetic measurements) include: Mineral apposition rate MAR Mineral formation rate Mineralization lag time Adjusted apposition rate Osteoid apposition rate Osteoid maturation time Bone formation rate Double-labeled formation events Formation period Bone resorption rate Resorption period Reversal period Remodeling period Quiescent period Total period Activation frequency Structural modeling index (SMI) Serial block imaging (also known as serial block-face scanning electron microscopy) | Dempster et al., 2013 | Dynamic histomorphometry comprised the evaluation of bone mineralization from fluorochrome labeled samples. Thus, it is a quantitative measure of bone remodeling in addition to evaluation of bone structure over time. Dynamic histomorphometry can be performed in trabecular and cortical bone. | No
Trabeculae measurements: Rod volume density (Ro.BV/TV) Plate volume density (Pl.BV/TV) % rod volume fraction (Ro.BV/BV) % plate volume fraction (Pl.BV/BV) Rod volume (Ro.V) Rod surface (Ro.S) Rod thickness (Ro.Th) Rod orientation (Ro.θ) Rod slenderness (Ro.Sl) Rod mean curvature (Ro.<H>) Plate volume (Pl.V) Plate surface (Pl.S) Plate thickness (Pl.Th) Plate mean curvature (Pl.<H>) | Stauber et al., 2006 | Rods and plates forming the trabecular can indicate bone remodeling by altering the bone turnover states (bone formation and resorption) and microarchitecture (Compston, 2016). | No

Taxonomic applicability:
Taxonomic applicability: Bone remodeling is applicable to all vertebrates such as humans, mice and rats (Bikle and Halloran, 1999; Donaubauer et al., 2020).
Life stage applicability: There is insufficient data on life stage applicability of this KE.
Sex applicability: There is insufficient data on sex applicability of this KE.
Evidence for perturbation by a stressor: Multiple studies show that bone remodeling can be disrupted by many types of stressors including ionizing radiation and altered gravity (Bikle and Halloran, 1999; Donaubauer et al., 2020).

References:
Bikle, D. D., and B.P. Halloran (1999), “The response of bone to unloading”, Journal of Bone and Mineral Metabolism, Vol. 17/4, Springer Nature, https://doi.org/10.1007/s007740050090.
Carter, D. R., M.L. Bouxsein and R. Marcus (1992), “New Approaches for Interpreting Projected Bone Densitometry Data”, Journal of Bone and Mineral Research, Vol. 7/2, Wiley, https://doi.org/10.1002/jbmr.5650070204.
Compston, Juliet (2006), “Bone quality: what is it and how is it measured?”, Arquivos Brasileiros de Endocrinologia & Metabologia, Vol. 50/4, https://doi.org/10.1590/S0004-27302006000400003
Cummings, S. R., D. Bates and D.M. Black (2002), “Clinical Use of Bone Densitometry: Scientific Review”, Journal of the Americal Medical Association, Vol. 288/15, JAMA Network, https://doi.org/10.1001/jama.288.15.1889.
Dempster, D. W. et al. (2013), “Standardized Nomenclature, Symbols, and Units for Bone Histomorphometry: A 2012 Update of the Report of the ASBMR Histomorphometry Nomenclature Committee”, Journal of Bone and Mineral Research, Vol. 28, Wiley, https://doi.org/10.1002/jbmr.1805.
Donaubauer, A. J., et al. (2020), “The Influence of Radiation on Bone and Bone Cells-Differential Effects on Osteoclasts and Osteoblasts”, International journal of molecular sciences, Vol. 21/17, MDPI, Basel https://doi.org/10.3390/ijms21176377.
Raggatt, L. J., and N.C. Partridge (2010), “Cellular and Molecular Mechanisms of Bone Remodeling”, Journal of Biological Chemistry, Vol. 285/33, Elsevier, Amsterdam, https://doi.org/10.1074/jbc.R109.041087 .
Slyfield, C. R. et al. (2012), “Three-Dimensional Dynamic Bone Histomorphometry”, Journal of Bone and Mineral Research, Vol. 27/2, Wiley, https://doi.org/10.1002/jbmr.553
Smith, S. M., et al. (2005), “Bone Markers, Calcium Metabolism, and Calcium Kinetics during Extended-Duration Space Flight on the Mir Space Station”, Journal of Bone and Mineral Research, Vol. 20/2, Wiley, https://doi.org/10.1359/JBMR.041105.
Stauber et al. (2006), “Importance of Individual Rods and Plates in the Assessment of Bone Quality and Their Contribution to Bone Stiffness”, Journal of Bone and Mineral Research, Vol. 21/4, Wiley, https://doi.org/10.1359/jbmr.060102.
Wang, Y. H. et al. (2006), “Examination of Mineralized Nodule Formation in Living Osteoblastic Cultures Using Fluorescent Dyes”, Biotechnology Progress, Vol. 22/6, Wiley, https://doi.org/10.1021/bp060274b